Regulon: FlpA regulon
Species: Lactobacillus johnsonii NCC 533
Database: RegPrecise 3
Biological process: Heavy metal resistance
Effector: Oxygen
Regulator family: CRP
Regulator locus tag: LJ1693
Regulog: FlpA - Lactobacillaceae
Regulator type: Transcription factor
Regulation mode: activator (repressor)
Size: 2 genes in 2 operons
Method: comparative genomics reconstruction; positions are relative to the first gene's start codon

Regulated operons:
Operon copZ
  Site: AAATTGACGATCATCAAGTT at -82 (score 6)
  copZ (LJ1695): Copper chaperone
Operon cadA
  Site: ATCTTGATAATAGTCAAGTC at -75 (score 5.2)
  cadA (LJ1696): Lead, cadmium, zinc and mercury transporting ATPase (EC:3.6.3.-)
